Pathway: triacylglycerol biosynthesis
Organism: Synechocystis sp. (strain ATCC 27184 / PCC 6803 / Kazusa)

Class: Glycerolipid metabolism

Member: Plastoquinone/plastoquinol acyltransferase, gene dgat (slr2103), UniProt P73931, EC 2.3.1.20, 2.3.1.314
  an acyl-CoA + a 1,2-diacyl-sn-glycerol = a triacyl-sn-glycerol + CoA [RHEA:10868] PMID:39581854, PMID:32123083, PMID:40314852, PMID:40403160
  phytol + a fatty acyl-CoA = a fatty acid phytyl ester + CoA [RHEA:68128] PMID:32123083, PMID:39581854, PMID:40314852
  Location: Lipid droplet
  Function: An acyltransferase required for synthesis of acylated plastoquinone-related lipids (PQ lipids, also called APQ) (PubMed:32433767, PubMed:37152674, PubMed:37180399). Modifies plastoquinone and plastoquinol to make palmitoyl- and stearoyl- derivatives (PubMed:32433767, PubMed:36516585, PubMed:37180399, PubMed:40403160, PubMed:41026903). Endogenous overexpression leads to an accumulation of PQ lipids and the appearance of electron-dense particles among thylakoids (PubMed:37152674, PubMed:39581854). An additional acyl plastoquinone-B derivative, acylated on the prenyl side chain has also been identified; its levels increase upon overexpression of this protein (PubMed:39581854). Overexpression in Synechococcus PCC 7942 leads to accumulation of PQ lipids (PubMed:37180399). PQ lipids contribute to static cell growth, perhaps by promoting a pellicle biofilm, with a greater effect in NaCl-stressed cells where PQ lipid levels rise (PubMed:37180399).
  Function: The existence of triacylglycerol (TAG) in cyanobacteria is controversial. Some groups detect TAG in this cyanobacterium (PubMed:32123083, PubMed:39581854, PubMed:40314852, PubMed:40403160, PubMed:41026903). Other groups detect little to no TAG (PubMed:36516585, PubMed:37180399). Acyltransferase involved in triacylglycerol (TAG) synthesis (PubMed:32123083, PubMed:39581854, PubMed:40314852). Involved in fatty acid phytyl ester synthesis (PubMed:32123083, PubMed:40314852). Expression in E.coli yields fatty acid phytyl ester and diacylglycerol acyltransferase activity (PubMed:32123083, PubMed:40314852). In vitro uses acyl-CoAs and diacylglycerol but not acyl carrier proteins as acyl donors for TAG synthesis, 16:0-CoA is the best tested substrate (PubMed:32123083). Endogenous overexpression leads to an accumulation of TAG (PubMed:39581854).
  Evidence for the pathway: curator inference
